Pathway: 1,4-dihydroxy-2-naphthoate biosynthesis
Organism: Mycobacterium bovis (strain BCG / Pasteur 1173P2)

Class: Quinol/quinone metabolism

Sub-pathway: 1,4-dihydroxy-2-naphthoate from chorismate
Step 2 of 7: 2-succinyl-5-enolpyruvyl-6-hydroxy-3-cyclohexene-1-carboxylate synthase, gene menD (BCG_0600), UniProt A1KG32, EC 2.2.1.9
  isochorismate + 2-oxoglutarate + H(+) = 5-enolpyruvoyl-6-hydroxy-2-succinyl-cyclohex-3-ene-1-carboxylate + CO2 [RHEA:25593]
  Cofactors: Mg(2+), Mn(2+), thiamine diphosphate
  Function: Catalyzes the thiamine diphosphate-dependent decarboxylation of 2-oxoglutarate and the subsequent addition of the resulting succinic semialdehyde-thiamine pyrophosphate anion to isochorismate to yield 2-succinyl-5-enolpyruvyl-6-hydroxy-3-cyclohexene-1-carboxylate (SEPHCHC).
  Evidence for the pathway: by sequence model
Step 4 of 7: o-succinylbenzoate synthase, gene menC (BCG_0598), UniProt A1KG30, EC 4.2.1.113
  (1R,6R)-6-hydroxy-2-succinyl-cyclohexa-2,4-diene-1-carboxylate = 2-succinylbenzoate + H2O [RHEA:10196]
  Cofactors: a divalent metal cation
  Function: Converts 2-succinyl-6-hydroxy-2,4-cyclohexadiene-1-carboxylate (SHCHC) to 2-succinylbenzoate (OSB).
  Evidence for the pathway: by sequence model
